Complex: RAN-RANBP1-RCC1 complex
Species: Homo sapiens
Database: CORUM
Description: RCC1 is Ran’s chromatin-bound exchange factor, and RanBP1 is a conserved Ran-GTP-binding protein that has been implicated as a mitotic regulator of RCC1 in embryonic systems. Results show that RanBP1 controls mitotic RCC1 dynamics in human somatic tissue culture cells (PMID: 32594833).
Functions: mitotic cell cycle
Cell line: In vitro
Purification: molecular sieving
Reference: PMID 7882974

Subunits (3):
- RAN (RAN, member RAS oncogene family): GTP-binding nuclear protein Ran
- RANBP1 (RAN binding protein 1): Ran-specific GTPase-activating protein
- RCC1 (regulator of chromosome condensation 1): Regulator of chromosome condensation
